Decr1 (MGI:MGI:1914710)
Organism: Mus musculus
Type: Gene Ontology causal activity model

Other statements:
- Decr1 (located in mitochondrion (part of brain)) [PMID 14651853]
- Decr1 (located in mitochondrion (part of heart)) [PMID 14651853]
- Decr1 (located in mitochondrion (part of liver)) [PMID 14651853]
- Decr1 (located in mitochondrion (part of metanephros)) [PMID 14651853]
- Decr1 (located in mitochondrion) [PMID 18614015]